Caption: Methionine cycle and the biosynthetic pathway of CPC in Acremonium chrysogenum. MTHF, methyltetrahydrofolate; THF, tetrahydrofolate; SAM, S-adenosylmethionine; SAH, S-adenosylhomocysteine; AC, the tripeptide δ-(l-a-aminoadipyl)-l-cysteinyl-d-valine which is catalyzed by ACV synthetase encoded by pcbAB; CPC, cephalosporin C; α-AAA, α-aminoadipic acid
Paper: Metabolic engineering of Acremonium chrysogenum for improving cephalosporin C production independent of methionine stimulation. Jiajia Liu, et al. Microb Cell Fact. 2018;17:87. PMC5992653, Fig. 1
Pathway figure: Methionine cycle and the biosynthetic pathway of cephalosporin C
